# The Oligopeptide Transporter (OPT) Family (TC 2.A.67)

Transporter Classification Database family. Class 2: Electrochemical Potential-driven Transporters; subclass 2.A: Porters (uniporters, symporters, antiporters).

The OPT family consists of functionally well characterized oligopeptide (3-8 amino acid) transporters. One of the yeast homologues is the sexual differentiation process (ISP4) protein of Schizosaccharomyces pombe. S. cerevisiae and S. pombe each possess three paralogues of the OPT family. Two transporters from S. cerevisiae, one from S. pombe, and one from Candida albicans have been functionally characterized, and all are peptide uptake systems. Homologues are also found in plants, bacteria and archaea (Gomolplitinant and Saier, 2011).

The prokaryotic homologues are very distant, being revealed only upon PSI-BLAST iterations, and they are also uncharacterized functionally. Energy coupling probable involves H+ symport. While the full-length yeast proteins are reported to be 700-900 residues long and exhibit 12 putative TMSs, bacterial homologue from H. influenzae is 633 amino acyl residues long and exhibits 15 putative TMSs (Gomolplitinant and Saier, 2011).

Eight opt genes encode putative oligopeptide transporters in Candida albicans (e.g. see OPT1, 2.A.67.1.1), almost all of which are represented by polymorphic alleles. opt 1,2,3Δ triple mutants have a severe growth defect, which was rescued by reintroduction of a single copy of OPT1, OPT2 or OPT3.The various oligopeptide transporters differ in their substrate preferences as shown by the ability of strains expressing specific opt genes to grow on peptides of defined length and sequence. These transporters can take up tri-octa peptides, each one with differing specificities (Reuss and Morschhauser, 2006).

An Fe3+-phytosiderophore uptake system of Zea mays, also known as 'yellow stripe1' (YS1) is encoded by the ys1 gene, the expression of which is increased in both roots and shoots under iron deficient conditions (Curie et al., 2001). When expressed in a mutant yeast lacking its native iron uptake system, it corrects the defect specifically in Fe3+-phytosiderophore media. YS1 has a glutamine-rich N-terminus that might function in Fe3+ binding. It has been shown to be a proton symporter that takes up phytosiderophore- and nicotianamine-chelated metals (Schaaf et al., 2004). Nicotianamine is a structural analogue of phytosiderophores and is also an intracellular metal chelator.

Nine genes (designated YS-like genes 1-9 or YS1-9) in Arabidopsis thaliana encode close homologues of YS1 (Curie et al., 2001). These proteins and nine other distant OPT family homologues are of about the same size (about 600 aas) and exhibit 12-13 putative TMSs. Some of these plant proteins may be more similar to the bacterial and archaeal homologues than to the yeast peptide porters. The plant homologues have been reviewed by Lubkowitz (2006).

The generalized transport reactions thought to be catalyzed by members of the OPT family are: 1) Oligopeptide (out) + nH+ (out) → oligopeptide (in) + nH+ (in). 2) Fe3+-phytosiderophore (out) + nH+ (out) → Fe3+-phytosiderophore (in) + nH+ (in)